Compound: Protein N6-(1-hydroxy-2-oxopropyl)-L-lysine
KEGG compound C21467
Also called: [Protein]-N6-(1-hydroxy-2-oxopropyl)-L-lysine

Reactions
  Protein N6-(1-hydroxy-2-oxopropyl)-L-lysine + H2O <=> Protein lysine + Lactate (R11563, EC 3.5.1.124)
